Organism: Saccharomyces cerevisiae S288c
Source: YEASTRACT+
Targets: 428 genes: 0 with DNA binding evidence, 428 with expression evidence, 0 with both
Sign: positive means that the factor raises the gene's expression

Microarray analysis - WT vs TF Deletion (indirect evidence; Reimand 2010, PMID 20385592). Strain BY4741; S288C; R1158. Condition: Standard YPD conditions Dataset ewxtracted from The Longhorn Array Database (LAD). Transcription factor gene deletion. Genes negatively regulated (212):
PHO5, RPL21A, ERV15, DUT1, PMP1, RIM1, RPS14A, TAH1, SRB8, RPL35B, RPP1B, RRP42, RPS16B, RPP1A, RPS29B, RPS13, CCW22, YDR157W, PHM6, RPP2B, RPB7, STE14, YDR417C, RPL12B, RMT2,
YDR526C, RPL12A, HYP2, VMA3, SNU13, NTF2, CHO1, ERG28, HMF1, VTC1, GET2, EMP65, RPL2A, ZRT1, YGL204C, NUP49, RPL1B, RPL30, CGR1, ERP6, RPS25A, MSP1, RPL26B, ACB1, SCM4,
YGR064W, YCH1, RPL14B, RPL27A, NOP10, GAR1, FUR1, NSG1, SPL2, RPL42B, MPC2, RPL40A, RPL16A, SDP1, DPH1, RPS24B, CBR1, APQ12, TIR3, SQT1, SEC11, ELO1, RPS14B, TIM17, RPE1,
SYS1, MDE1, VPS55, RPA12, TMH11, RPL43B, ILM1, TIM8, RPL17A, RPS27A, GPM1, CWP2, TOA2, TMA19, YKL033W-A, RPL14A, FOX2, GMH1, YKR040C, SHB17, RPS21A, MET1, MEU1, TRX1, RPL22A,
SND2, RFU1, CCW12, YLR140W, SPE4, ASP3-1, ASP3-2, ASP3-3, RPL37A, COQ9, CCC1, CDC42, YLR230W, RPS28B, PDR8, RSO55, NNT1, RPL38, RPL26A, ATG33, RPS22B, RPS29A, COX8, DIF1, YML084W,
CPR3, RPL6A, SML1, SUR7, APT1, ADI1, MSS1, RCH1, IMP2, ASC1, PKR1, JLP2, ERG2, MGL2, RPL20A, RSN1, GPI12, GOT1, RPL18B, SUI1, RPL42A, YNL143C, AAH1, EAF7, FPR1,
TOM7, RPL16B, YNL046W, YIP3, YNL043C, HDA1, TRM112, YNR061C, RRP40, VPS68, RPS19A, RPL18A, IZH4, YPQ1, RPS15, RPP2A, MIM1, HTZ1, COQ10, IZH2, TOM6, LIP5, SAS5, RPL33B, DFR1,
ENV9, TUM1, GPN2, TIM18, DGK1, RPS12, FEX1, YPL251W, RPL36B, RBD2, HUT1, VMA11, RPL1A, SAR1, NIP7, DAP1, YPL142C, MGR2, EEB1, SEC62, GRX5, MRX11, TIF6, YOP1, ERV2,
RPL43A, YPR044C, YPR050C, NHP6A, YPR053C, FCY1, YPR063C, BOL3, GCV3, ERD2, RPS11B, YIL082W

Microarray analysis - WT vs TF Deletion (indirect evidence; Reimand 2010, PMID 20385592). Strain BY4741; S288C; R1158. Condition: Standard YPD conditions Dataset ewxtracted from The Longhorn Array Database (LAD). Transcription factor gene deletion. Genes positively regulated (216):
FES1, CCZ1, NGR1, YCL042W, GLK1, YCR013C, CDC39, COP1, NAT1, YDL038C, YDR034C-A, ENA2, TPS2, GIS1, KIN1, EKI1, CTH1, SAC3, STB3, AHA1, SEC26, CHL4, SSD1, IPK1, DIT1,
SIT1, TMN3, UBP5, YFL068W, YFL067W, ALR2, EMP47, YFL019C, UBP6, LSB3, SMC2, HUR1, AMS1, AFT1, PYC1, PDR1, BUD9, YGR122C-A, SKN1, ADE3, ZPR1, APL6, SAY1, YRF1-3, YHL050C,
RPN1, DAP2, DYS1, SFB3, YCK1, YHR145C, CRP1, YHR219W, UBP7, RPN2, YIL067C, CDC6, PIR5, VPS35, RBH2, SSC1, KCH1, BAT2, HXT16, JEN1, LOS1, MDH1, VPS1, SIS2, KNS1,
PET309, ALT1, CHA4, REA1, CFT2, YLR152C, YLR177W, TOS4, HRD3, CPR6, YLR217W, YEF3, HSP60, YSH1, ACO1, STT4, YLR345W, KAP95, SPP382, MAG2, YRF1-4, YRF1-5, ERO1, NAB6, SPT5,
HXT2, MSN2, YMR052C-A, STV1, FET3, ILV2, MYO5, HFD1, HSC82, GYL1, YMR196W, PFK2, DML1, EFR3, SKY1, RRP5, BCH1, ATR2, YRF1-6, TEX1, SLA2, ZWF1, PSY2, WHI3, APC1,
DCP2, POL1, APP1, YNL092W, NST1, FKH2, YDJ1, VAC7, SFB2, SLM2, IDH1, CIT1, ACC1, YNR065C, ENB1, MCH4, MSH2, HAL9, GAL11, PSK2, STI1, WHI2, TCB1, PTC5, SEC63,
TRE2, VPH1, BUD7, FAA1, MYO2, SCD5, MSC6, GDS1, MRS6, NDD1, ALD4, YRF1-7, HSP82, SRP72, RKM1, HRR25, APL5, CDC60, BEM3, SSE1, BRO1, GCR1, ALD6, SVL3, SWI1,
PDH1, PUF2, SEC8, YPR123C, NAT3, YBL113C, YBL112C, YBL109W, YBL107W-A, YBL077W, SAS3, PIN4, KAR2, YAR009C, YDR098C-A, YDR210C-C, YDR210W-A, YDR365W-B, YGR038C-A, YAR010C, YJR027W, YLR035C-A, YMR045C, YOL103W-B, YOR142W-A,
YOR343W-B, YOR343W-A, YPL257W-B, YBL101W-A, YCL020W, YDR261W-A, YFL002W-B, YGR161W-A, YGR161W-B, YHR214C-B, YHR214C-C, YJR029W, YMR046C, YMR050C, YOR192C-B, YPR158W-B

Regulon: GTS1 regulon
Systematic name: YGL181W
Product: Gts1p
